# 1-carboxybiuret hydrolase
EC 3.5.1.131
Class: Hydrolases > Acting on carbon-nitrogen bonds, other than peptide bonds > In linear amides
Systematic name: 1-carboxybiuret amidohydrolase
Also called: atzEG (gene names)

Reaction
- 1-carboxybiuret + H2O = urea-1,3-dicarboxylate + NH3

Reactions in KEGG
- 1-Carboxybiuret + H2O <=> Urea-1,3-dicarboxylate + Ammonia (R12333)

Substrates
- 1-carboxybiuret; H2O

Products
- urea-1,3-dicarboxylate; NH3

Pathways
- Atrazine degradation (map00791)
- Metabolic pathways (map01100)
- Microbial metabolism in diverse environments (map01120)

Comment
- The enzyme, characterized from the bacterium Pseudomonas sp. ADP, participates in the degradation of cyanuric acid, an intermediate in the degradation of s-triazine herbicides such as atrazine [2-chloro-4-(ethylamino)-6-(isopropylamino)-1,3,5-triazine]. The enzyme is a heterotetramer composed of a catalytic subunit (AtzE) and an accessory subunit (AtzG) that stabilizes the complex.

Orthologs
- 1-carboxybiuret hydrolase (atzE, K19837)

History
- EC 3.5.1.131 created 2019

References
- Esquirol L et al. An unexpected vestigial protein complex reveals the evolutionary origins of an s-triazine catabolic enzyme. J Biol Chem 293:7880-7891 (2018) PMID:29523689
